Cpz (MGI:MGI:88487)
GO-CAM causal activity model. Organism: Mus musculus.

Annotated activities:
- Cpz has metallocarboxypeptidase activity [author statement supported by traceable reference: PMID 11287206]
- Cpz acts causally upstream of or within protein processing [author statement supported by traceable reference: PMID 11287206]
Other statements:
- Cpz (located in extracellular matrix) [author statement supported by traceable reference: PMID 11287206]